A lipid-related gene of Danio rerio (LIPID MAPS Proteome Database).

EC Number: 1.1.1.8
Catalytic Activity: sn-glycerol 3-phosphate + NAD(+) = glycerone phosphate + NADH.
Function: Plays a role in regulating cardiac sodium current. {ECO:0000250}.
Similarity: Belongs to the NAD-dependent glycerol-3-phosphate dehydrogenase family. {ECO:0000305}.
Subcellular Location: Cytoplasm {ECO:0000305}.
KEGG pathways: Glycerophospholipid metabolism
Reactome pathways: Glycerophospholipid biosynthesis; Synthesis of PA
GO function: glycerol-3-phosphate dehydrogenase [NAD+] activity (IEA); NAD binding (IEA)
GO process: carbohydrate metabolic process (IEA); glycerol-3-phosphate catabolic process (IEA)
GO component: glycerol-3-phosphate dehydrogenase complex (IEA)
Domains: 6-phosphogluconate dehydrogenase, C-terminal-like; Dehydrogenase, multihelical; Glycerol-3-phosphate dehydrogenase, NAD-dependent; Glycerol-3-phosphate dehydrogenase, NAD-dependent, C-terminal; Glycerol-3-phosphate dehydrogenase, NAD-dependent, N-terminal; Glycerol-3-phosphate dehydrogenase, NAD-dependent, eukaryotic; NAD(P)-binding domain

The entry described above is gpd1l, glycerol-3-phosphate dehydrogenase 1-like (Danio rerio).